MNXR185708: reaction in the MetaNetX namespace

Reaction: mycobilin a + Fe(2+) + 3 Acceptor + 3 H2O = 3 a reduced two electron carrier + 3 O2 + Heme
Not balanced or not checked.
Compounds:
- mycobilin a (MNXM1100840; metacycM:CPD-19716), C34H32N4O7, charge -2, SMILES C=CC1=C(C(=O)C2=C(C)C(CCC(=O)[O-])=C(/C=C3/N=C(/C=C4/NC(=O)C(C=C)=C4C)C(C)=C3CCC(=O)[O-])N2)NC(C=O)=C1C
- Fe(2+) (MNXM1370983; chebi:29033), Fe, charge 2, SMILES [Fe+2]
- Acceptor (MNXM8975; keggC:C00028)
- H2O (WATER; mnx:WATER), H2O, charge 0, SMILES [H]O[H]
- a reduced two electron carrier (MNXM36; metacycM:Donor-H2), H4*, charge 0, SMILES [H][*]([H])([H])[H]
- O2 (MNXM735438; chebi:15379), O2, charge 0, SMILES O=O
- Heme (MNXM78362; seedM:cpd00028), C34H30FeN4O4, charge -2, SMILES C=CC1=C(C)C2=N/C1=C\C1=C(C)C(CCC(=O)[O-])=C3/C=C4\N=C(/C=C5/C(C)=C(C=C)/C(=C/2)N5[Fe]N13)C(C)=C4CCC(=O)[O-]

The same reaction in each source database:
- ModelSEED rxn44407: 3 O2 + Heme + 2 H+ + 3 Donor-H2 = 3 H2O + Fe+2 + 3 Acceptor + 8,12-bis(2-carboxyethyl)-19-formyl-3,7,13,18-tetramethyl-3,17-divinylbiladiene-ab-1,15(21H)-dione
